Enzyme class EC 4.1.99.-: Lyases > Carbon-carbon lyases > Other carbon-carbon lyases

Members:

- EC 4.1.99.1: tryptophanase. L-tryptophan + H2O = indole + pyruvate + NH4(+)
- EC 4.1.99.2: tyrosine phenol-lyase. L-tyrosine + H2O = phenol + pyruvate + NH4(+)
- EC 4.1.99.3: deoxyribodipyrimidine photo-lyase. cyclobutadipyrimidine (in DNA) = 2 pyrimidine residues (in DNA)
- EC 4.1.99.4: Transferred entry: 3.5.99.7 (1-aminocyclopropane-1-carboxylate deaminase)
- EC 4.1.99.5: aldehyde oxygenase (deformylating). a long-chain fatty aldehyde + 2 NADPH + O2 + H(+) = a long-chain alkane + formate + 2 NADP(+) + H2O
- EC 4.1.99.6: Transferred entry: 4.2.3.6 (trichodiene synthase)
- EC 4.1.99.7: Transferred entry: 4.2.3.9 (aristolochene synthase)
- EC 4.1.99.8: Transferred entry: 4.2.3.119 ((-)-alpha-pinene synthase) and 4.2.3.120 ((-)-beta-pinene synthase)
- EC 4.1.99.9: Transferred entry: 4.2.3.15 (myrcene synthase)
- EC 4.1.99.10: Transferred entry: 4.2.3.16 ((4S)-limonene synthase)
- EC 4.1.99.11: benzylsuccinate synthase. toluene + fumarate = 2-benzylsuccinate
- EC 4.1.99.12: 3,4-dihydroxy-2-butanone-4-phosphate synthase. D-ribulose 5-phosphate = (2S)-2-hydroxy-3-oxobutyl phosphate + formate + H(+)
- EC 4.1.99.13: (6-4)DNA photolyase. (6-4) photoproduct (in DNA) = 2 pyrimidine residues (in DNA)
- EC 4.1.99.14: spore photoproduct lyase. (5R)-5,6-dihydro-5-(thymidin-7-yl)thymidine in DNA = a thymidine dimer in DNA
- EC 4.1.99.15: Deleted entry
- EC 4.1.99.16: geosmin synthase. (1E,4S,5E,7R)-germacra-1(10),5-dien-11-ol + H2O = (-)-geosmin + acetone
- EC 4.1.99.17: phosphomethylpyrimidine synthase. 5-amino-1-(5-phospho-beta-D-ribosyl)imidazole + S-adenosyl-L-methionine = 4-amino-2-methyl-5-(phosphooxymethyl)pyrimidine + CO + 5'-deoxyadenosine + formate + L-methionine + 3 H(+)
- EC 4.1.99.18: Transferred entry: 4.1.99.22 (GTP 3',8-cyclase) and 4.6.1.17 (cyclic pyranopterin monophosphate synthase)
- EC 4.1.99.19: 2-iminoacetate synthase. L-tyrosine + S-adenosyl-L-methionine + NADPH = 2-iminoacetate + 4-methylphenol + 5'-deoxyadenosine + L-methionine + NADP(+)
- EC 4.1.99.20: 3-amino-4-hydroxybenzoate synthase. 2-amino-4,5-dihydroxy-6-oxo-7-(phosphooxy)heptanoate = 3-amino-4-hydroxybenzoate + phosphate + 2 H2O + H(+)
- EC 4.1.99.21: Transferred entry: 4.2.3.153 ((5-formylfuran-3-yl)methyl phosphate synthase)
- EC 4.1.99.22: GTP 3',8-cyclase. GTP + AH2 + S-adenosyl-L-methionine = (8S)-3',8-cyclo-7,8-dihydroguanosine 5'-triphosphate + 5'-deoxyadenosine + L-methionine + A + H(+)
- EC 4.1.99.23: 5-hydroxybenzimidazole synthase. 5-amino-1-(5-phospho-beta-D-ribosyl)imidazole + AH2 + S-adenosyl-L-methionine = 5-hydroxybenzimidazole + 5'-deoxyadenosine + formate + L-methionine + A + NH4(+) + phosphate + 2 H(+)
- EC 4.1.99.24: L-tyrosine isonitrile synthase. D-ribulose 5-phosphate + L-tyrosine = (2S)-3-(4-hydroxyphenyl)-2-isocyanopropanoate + hydroxyacetone + formaldehyde + phosphate + H2O + H(+)
- EC 4.1.99.25: L-tryptophan isonitrile synthase. D-ribulose 5-phosphate + L-tryptophan = (2S)-3-(1H-indol-3-yl)-2-isocyanopropanoate + hydroxyacetone + formaldehyde + phosphate + H2O + H(+)
- EC 4.1.99.26: 3-amino-5-[(4-hydroxyphenyl)methyl]-4,4-dimethylpyrrolidin-2-one synthase. [mycofactocin precursor peptide]-C-terminal glycyl-N-{[2-(4-hydroxyphenyl)ethenyl]-3-methylbutanamide} + AH2 + S-adenosyl-L-methionine = [mycofactocin precursor peptide]-C-terminal glycyl-N-{5-[(4-hydroxyphenyl)methyl]-4,4-dimethyl-2-oxopyrrolidin-3-yl}acetamide + 5'-deoxyadenosine + L-methionine + A + H(+)
- EC 4.1.99.27: cyclopenase. (-)-cyclopenine = viridicatin + methyl isocyanate + H(+)
- EC 4.1.99.28: 3'-dehydrocarminate deglycosidase. 3'-dehydrocarminate + H(+) = kermesate + 1,5-anhydro-D-erythro-hex-1-en-3-ulose
- EC 4.1.99.29: 5,8-dihydroxy-2-naphthoate synthase. cyclic dehypoxanthinylfutalosinate = 1,4-dihydroxy-6-naphthoate + dihydroxyacetone
